S-adenosyl-L-methionine biosynthesis in Cupriavidus pinatubonensis (strain JMP 134 / LMG 1197) (Cupriavidus necator (strain JMP 134))

Class: Amino-acid biosynthesis

Sub-pathway: S-adenosyl-L-methionine from L-methionine
Step 1 of 1: S-adenosylmethionine synthase, gene metK (Reut_A0201), UniProt Q476V0, EC 2.5.1.6
  L-methionine + ATP + H2O = S-adenosyl-L-methionine + phosphate + diphosphate [RHEA:21080]
  Cofactors: Mg(2+), K(+)
  Location: Cytoplasm
  Function: Catalyzes the formation of S-adenosylmethionine (AdoMet) from methionine and ATP. The overall synthetic reaction is composed of two sequential steps, AdoMet formation and the subsequent tripolyphosphate hydrolysis which occurs prior to release of AdoMet from the enzyme.
  Evidence for the pathway: by sequence model
